FGFR1/FGF21/BKlotho complex actions in the cardiomyocytes
The Biological Role of Klotho Protein in the Development of Cardiovascular Diseases. Agnieszka Olejnik, et al. Biomed Res Int. 2018;2018:5171945. PMC6323445, F3

Schematic representation of FGFR1/FGF21/βKlotho complex actions in the cardiomyocytes. (a) FGF21 is produced mainly in the liver and adipose tissue. (b) Different cardiac stress stimuli activate Sirt1-PPARα pathway in the heart. It leads to production of FGF21 in the cardiomyocytes in an autocrine manner. (c) FGF21 creates a complex with membrane-bound βKlotho and FGFR1 in the cardiac cells. Activation of FGFR1/FGF21/βKlotho network induces cardioprotection. (d) The activation of cell survival PI3K/Akt1 pathway leads to phosphorylation of BAD. It exerts the separation of antiapoptotic proteins Bcl-XL and Bcl-2 and inhibits the activity of caspase-3. As a result, the apoptosis of cardiac cells is reduced. (e) FGFR1/FGF21/βKlotho signaling regulates genes encoding proteins involved in antioxidant pathways: UCP3 and SOD2. It decreases ROS production and oxidative stress in cardiac cells. (f) The main intracellular pathway responsible for FGFR1/FGF21/βKlotho action is ERK. PGC1α is a transcriptional coactivator of PPARγ, involved in the control of energy metabolism and oxidative stress. The activation of PGC1α represses expression of proinflammatory cytokines by targeting NF-κB signaling. It also enhances energy supply by regulation of cardiac lipid metabolism. BAD, Bcl-2-associated death promoter; ER, endoplasmic reticulum; ERK, extracellular signal regulated kinase; FGF21, fibroblast growth factor 21; FGFR1, fibroblast growth factor receptor 1; NF-κB, nuclear factor-kappa-B; PGC1α, PPARγ co-activator-1 α; PI3K/Akt1, phosphatidylinositol 3-kinase/Akt serine/threonine kinase 1; PPARα, peroxisome proliferator-activated receptor-α; ROS, reactive oxygen species; Sirt1, Sirtuin 1; SOD2, superoxide dismutase 2; UCP3, uncoupling protein 3; +, upregulation/increase; -, downregulation/decrease.

Text mining of the figure suggests these Homo sapiens genes: FGF21, FGFR1, UCP3, AKT1, SOD2, BAD
Text mining of the figure suggests these Mus musculus genes: Fgf21, Fgfr1, Ucp3, Akt1, Sod2, Bad
